Recurrent 2,8-dihydroxyadenine nephropathy: a rare but preventable cause of renal allograft failure
Recurrent 2,8-dihydroxyadenine nephropathy: a rare but preventable cause of renal allograft failure. Mohamad Zaidan, et al. Am J Transplant. ;14(11):2623-2632. PMC4560835, F1

Adenine phosphoribosyltransferase (APRT) deficiency causes 2,8-dihydroxyadenine (2,8-DHA) accumulation, leading to nephrolithiasis and crystalline nephropathy. In the absence of APRT activity, adenine cannot be converted to adenosine. Adenine is metabolized through an alternative pathway where it is oxidized by xanthine dehydrogenase (XDH) to 2,8-DHA via the generation of an intermediate compound, 8-hydroxyadenine. Because 2,8-DHA is insoluble at any physiological urine pH, it forms 2,8-DHA crystals eventually leading to 2,8-DHA nephrolithiasis and/or crystalline nephropathy.ADA, adenosine deaminase; AMP, adenosine monophosphate; HGPRT, hypoxanthine-guanine phosphoribosyltransferase; IMP, inosine monophosphate; PNP, purine nucleoside phosphorylase; PRPP, 5-phosphoribosyl-1-pyrophosphate.

Candidate Homo sapiens genes, from OCR of the figure and alias matching: ADA, PNP, XDH
